Pathway figure: Proposed signal transduction pathways in fetal and adult cerebral arteries for PKC-induced contraction
Paper: Maturation and the role of PKC-mediated contractility in ovine cerebral arteries. Ravi Goyal, et al. Am J Physiol Heart Circ Physiol. 2009 Dec;297(6):H2242-H2252. PMC2793136, F8
Automatic matches of the figure's words to Homo sapiens gene names (unchecked): PRRT2, PRKCA, PRKCB, PRKCD, PRKCE, PRKCG, PRKCH, PRKCI, PRKCQ, PRKCZ, PRKD3, RHOA, MTG1, MAP2K7, MAP2K1, MAP2K2, PPP1R14A, MAPK1, MYLK, MYLK2, MYLK3, MLC1, ACTA1, ACTA2, ACTB, ACTC1, ACTG1, ACTG2

Caption: Proposed signal transduction pathways in fetal and adult cerebral arteries for PKC-induced contraction. In fetal cerebral arteries, PKC stimulation produces activation of MEK/ERK as well as RhoA/ROCK pathway and can also phosphorylate MLCK directly. In contrast, PKC stimulation in adult cerebral arteries activates MEK/ERK, CPI-17, and caldesmon, which further modulate contractile response. MLCP, myosin light chain phosphotase.
